Automatic matches of the figure's words to Homo sapiens gene names (unchecked): COMP, THBS4, ACVR2A, INHBA, INHBB, THBS2, DCN, THBS3, TGFB3, ACVR2B, GDF7, FST, NODAL, LTBP1, ACVR1C, TGFB1, SMURF2, BMP8A, ACVR1, SMURF1, TGFB2, THBS1, ROCK2, GDF6, BMP2, BMPR1B, TGFBR1, BMPR2, ZFYVE16, RHOA, SMAD6, ROCK1, CHRD, ZFYVE9, ACVRL1, TNF, AMHR2, SMAD7, AMH, SMAD9, BMP7, SMAD2, TGFBR2, NOG, RPS6KB1, SMAD4, BMP6, SMAD1, MAPK1, PITX2, CDKN2B, ID1, SP1, MYC, EP300, ID3, RPS6KB2, PPP2CA, PPP2R1A, RBX1, PPP2CB, CREBBP, CUL1, E2F5, PPP2R1B, RBL1, ID2, E2F4, TFDP1, SKP1, ID4, RBL2, TCF12, LYL1, CDC20, ETS2, TCF4, CREB1, TCF3, ETS1, ASCL3, AR, CEBPB, FOXO3, HIF1A, RELA, ZBTB17, ATF3, ASCL1, MYOD1, YBX1, SDC4, LOX, IGF1R, SOX2, NOTCH1, JUN, RAP1A, CASK, APP, CDH1, MEN1, MMP7, PTEN, CXCR4, AKT1, RAP1B, GATA4, INS, TRIM33, WNT1, SDC1, RETN, EGFR, YAP1, ACTB, CTNNB1, NKX2-5, IGF1, WNT3A, CD44, VEGFA, SOX9, SKIL, LRP1, MMP2, RUNX2, EGF, FGF2, MMP3, SPP1, SHH, CAV1, IL37, TWSG1, NBL1, MAP3K7, OCLN, CCN4, PTPN23, TGFBI, PPP2R5D, GREM2, VCAN, ELN, COL1A1, GPC1, ACAN, GREM1, BMPER, ENG, DSE, POSTN, COL2A1, TAB1, BGN, COL1A2, BMPR1A, CHRDL1, SPARC, PPP1CA, ACVR1B, PPP1R15A, HJV, COL3A1, ASPN, GDF9, FMOD, RGMA, FBN2, FBN1, TGFBR3, BAMBI, RGMB, FKBP1A

Caption: Protein–protein interaction (PPI) network and key driver analysis (KDA) of the ECM–receptor interaction pathway. (A) PPI network showing the interactions between genes in the pathway. (B) Results of the KDA identifying key regulatory genes. Red nodes represent KDA-identified key driver genes, blue nodes denote seed genes, and gray nodes indicate associated genes
Paper: Transcriptomic Analysis of the Effects of Hydroxysafflor Yellow A on hUC-MSC Senescence via the ECM–Receptor Interaction Pathway. Siyun Wang, et al. Int J Mol Sci. 2025 Oct;26(19). PMC12524565, F4
Pathway figure: Protein–protein interaction (PPI) network and key driver analysis (KDA) of the ECM–receptor interaction pathway
